MNXR142952: Electrode (oxidized) exchange

Reaction: Anode (oxidized) (MNXM148081) [side 1] = Anode (oxidized) (MNXM148081) [side 2]
Mass and charge balanced. Transport between compartments.

The same reaction in each source database:
- BiGG EX_elao_e (Electrode (oxidized) exchange): Anode (oxidized) [model boundary] = Anode (oxidized) [extracellular]
